Pathway figure: Thiopurine metabolic pathway
Paper: Optimizing 6-mercaptopurine and azathioprine therapy in the management of inflammatory bowel disease. Kara Bradford, et al. World J Gastroenterol. 2011 Oct 7;17(37):4166-4173. PMC3208360, F1
Candidate Homo sapiens genes, from OCR of the figure and alias matching: RAC1, TPMT, GMPS, HPRT1

Caption: Thiopurine metabolic pathway. Metabolic pathway for AZA and 6MP is shown in the diagram. AZA: Azathioprine; 6-MP: 6-mercaptopurine; 6-TU: Thiouric acid; 6-MMP: 6-methylmercaptopurine; TIMT: Thiopurine methyl-transferase; 6-MMPR: Methyl-mercaptopurine ribonucleotide; TXMP: 6-thioxanthosine monophosphate; 6-TGN: Thioguanine nucleotide; 6-TG: Thioguanine; 6-TGDP: 6-thioguanine diphosphate; 6-TGTP: 6-thioguanine triphosphate; XO: Xanthine oxidase; TPMT: Thiopurine methyltransferase; HPRT: Hypoxanthine phosphoribosyl transferase.
